MNXR195878: azobenzene reductase

Reaction: 4-(dimethylamino)azobenzene + 2 H(+) + 2 NADPH = N,N-dimethyl-1,4-phenylenediamine + 2 NADP(+) + aniline
Mass and charge balanced.
Compounds:
- 4-(dimethylamino)azobenzene (MNXM1371260; chebi:17903), C14H15N3, charge 0, SMILES CN(C)C1=CC=C(N=NC2=CC=CC=C2)C=C1
- H(+) (MNXM1; mnx:PROTON), H, charge 1, SMILES [H+]
- NADPH (MNXM738702; chebi:57783), C21H26N7O17P3, charge -4, SMILES NC(=O)C1=CN([C@@H]2O[C@H](COP(=O)([O-])OP(=O)([O-])OC[C@H]3O[C@@H](N4C=NC5=C4N=CN=C5N)[C@H](OP(=O)([O-])[O-])[C@@H]3O)[C@@H](O)[C@H]2O)C=CC1
- N,N-dimethyl-1,4-phenylenediamine (MNXM3664; chebi:15783), C8H12N2, charge 0, SMILES CN(C)C1=CC=C(N)C=C1
- NADP(+) (MNXM5; chebi:58349), C21H25N7O17P3, charge -3, SMILES NC(=O)C1=CC=C[N+]([C@@H]2O[C@H](COP(=O)([O-])OP(=O)([O-])OC[C@H]3O[C@@H](N4C=NC5=C4N=CN=C5N)[C@H](OP(=O)([O-])[O-])[C@@H]3O)[C@@H](O)[C@H]2O)=C1
- aniline (MNXM741; chebi:17296), C6H7N, charge 0, SMILES NC1=CC=CC=C1
EC numbers: 1.7.1.6 (azobenzene reductase)

The same reaction in each source database:
- Rhea 16269: N,N-dimethyl-1,4-phenylenediamine + aniline + 2 NADP(+) = 4-(dimethylamino)azobenzene + 2 NADPH + 2 H(+)
